Anks1b (MGI:MGI:1924781)
GO-CAM causal activity model. Organism: Mus musculus.

Annotated activities:
- Anks1b acts causally upstream of or within regulation of synaptic plasticity by receptor localization to synapse (occurs in hippocampal neuron; primary input Grin2b) [PMID 26085624]
- Anks1b acts causally upstream of or within receptor localization to synapse [GO_REF:0000008]
- Anks1b has protein binding; input Grin2b; occurs in hippocampal neuron [PMID 26085624]
- Anks1b has protein binding; input Kif17; occurs in hippocampal neuron [PMID 26085624]
- Anks1b has protein binding; input Cask; occurs in hippocampal neuron [PMID 26085624]